Analysis of the cell wall biosynthetic pathway on the transcript, protein and metabolite levels
A multi-omics approach reveals function of Secretory Carrier-Associated Membrane Proteins in wood formation of​ ​​Populus​​ ​trees. Ogonna Obudulu, et al. BMC Genomics. 2018;19:11. PMC5753437, F9

Analysis of the cell wall biosynthetic pathway on the transcript, protein and metabolite levels. The abundance of the secondary cell wall-related metabolites, transcripts (Trans) and proteins (Prot) are shown in the PttSCAMP3 RNAi lines compared to the wild type. ↑ in the blue boxes indicates upregulation in PttSCAMP3 RNAi lines; ↑↑ in the blue boxes indicates significant (|p(CORR)| >0.5) upregulation in PttSCAMP3 RNAi lines; ↓ in the red boxes indicates downregulation in the PttSCAMP3 RNAi lines; ↓↓ in the red boxes indicates significant (|p(CORR)| > 0.5) downregulation in PttSCAMP3 RNAi lines. Metabolites are shown in bold in boxes with the arrow/color codes as indicated above. The genes and proteins correspond to the following Populus trichocarpa gene models according to JGI V3.0: Fructokinase 1 (Potri.017G126300); Fructokinase 2 (Potri.007G129700); Fructokinase 3 (Potri.017G029000); Fructokinase 4 (Potri.012G132700); Fructokinase 5 (Potri.004G089300); Fructokinase 6 (Potri.015G134900); Fructokinase 7 (Potri.019G063600); Hexokinase 1 (Potri.001G190400); Hexokinase 2 (Potri.005G238600); Hexokinase 3 (Potri.009G050000); Hexokinase 4 (Potri.018G088300); Hexokinase 5 (Potri.001G254800); Cytosolic INV 1 (Potri.014G188100); Cytosolic INV 2 (Potri.013G110800); Cytosolic INV3 (Potri.019G082000); sucrose synthase 3 (Potri.002G202300); sucrose synthase 4 (Potri.006G136700); sucrose synthase 5 (Potri.018G063500); sucrose synthase 6 (Potri.004G081300); sucrose synthase 7 (Potri.012G037200); glucose-6-phosphate isomerase 1 (Potri.008G118900); glucose-6-phosphate isomerase 2 (Potri.002G104000); UDP-D-apiose/UDP-D-xylose synthase 1 (Potri.009G150600); UDP-D-apiose/UDP-D-xylose synthase 2 (Potri.004G189900); UDP-glucose 6-dehydrogenase 1 (Potri.017G092000); UDP-glucose 6-dehydrogenase 2 (Potri.004G118600); UDP-glucose 6-dehydrogenase 3 (Potri.010G159800); UDP-glucose 6-dehydrogenase 4 (Potri.008G094300); UDP-glucose 4-epimerase 1 (Potri.003G123700); UDP-glucose 4-epimerase 2 (Potri.003G140900); UDP-glucose 4-epimerase 5 (Potri.001G090700); UDP-D-xylose synthase (UXS) 1 (Potri.006G214000); UDP-D-xylose synthase (UXS) 2 (Potri.014G129200); UDP-D-xylose synthase (UXS) 3 (Potri.010G207200); UDP-D-xylose synthase (UXS) 4 (Potri.002G204400); UDP-D-xylose synthase (UXS) 5 (Potri.001G237200); UDP-D-xylose synthase (UXS) 6 (Potri.008G053100); UDP-D-xylose synthase (UXS) 7 (Potri.016G080500); Transketolase 1 (Potri.002G146300); Transketolase 2 (Potri.014G068200); UDP-D-glucuronate 4-epimerase (Potri.002G146500); Rhamnose biosynthesis 1 (Potri.006G272700); Rhamnose biosynthesis 2 (Potri.001G383500). Observe that the numbering of the genes is arbitrary to allow identification of the different members of the gene family
